# perifosine
Type: chemical
Organism: Homo sapiens
Identifier: CHEBI:67272

Targets:
1. perifosine (chemical) down-regulates AKT (protein family) by chemical inhibition. PMID 14617782
2. perifosine (chemical) down-regulates AKT1 by chemical inhibition. PMID 14617782, PMID 22090271